Pathway figure: Agonist (e.g., acetylcholine, carbachol, pilocarpine, etc.) binds muscarinic receptors
Paper: G Protein-Coupled Receptors (GPCRs)-Mediated Calcium Signaling in Ovarian Cancer: Focus on GPCRs activated by Neurotransmitters and Inflammation-Associated Molecules. Dragoș-Valentin Predescu, et al. Int J Mol Sci. 2019 Nov;20(22):5568. PMC6888001, F2

Caption: The agonist (e.g., acetylcholine, carbachol, pilocarpine, etc.) binds muscarinic receptors. M1, M3, and M5 receptors couple the PLC signaling pathway with a stimulatory effect (+) that triggers intracellular calcium release (↑ Ca2+). M2 and M4 couple the AC signaling pathway with an inhibitory effect (-) that induces cAMP decrease (↓ cAMP). While non-tumorigenic ovarian cells have no response to cholinergic stimulation, in ovarian cancer cells the activation of muscarinic receptors determines the intracellular calcium release (↑ Ca2+) and has a mitogenic action.
